Complex: DISP septin regulator complex
Organism: Homo sapiens
Complex Portal accession: CPX-7725
Also called: DOCK7‐Induced septin displacement complex

Promotes the formation of septin rings, indicative of septin displacement from actin, thus regulating the actin cytoskeleton, potentially via the guanine nucleotide exchange factor activity of DOCK7 which activates RAC1 (P63000).

Gene Ontology: guanyl-nucleotide exchange factor activity (GO:0005085); septin ring organization (GO:0031106)

Components:
1. LRCH3 (DISP complex protein LRCH3, UniProt Q96II8)
2. DOCK7 (Dedicator of cytokinesis protein 7, UniProt Q96N67)
3. MYO6 (Unconventional myosin-VI, UniProt Q9UM54)

Evidence: physical interaction evidence used in manual assertion (ECO:0000353); intact:EBI-40269586
References: PMID 29467281